An enzyme

Name of this enzyme: Transferred to 1.1.5.2
EC 1.1.99.17
Class: Oxidoreductases > Acting on the CH-OH group of donors > With unknown physiological acceptors

## Comment
  Transferred entry: glucose dehydrogenase (pyrroloquinoline-quinone). Now EC 1.1.5.2, quinoprotein glucose dehydrogenase

## History
  EC 1.1.99.17 created 1982, deleted 2003
